Organism: Synechocystis sp. (strain ATCC 27184 / PCC 6803 / Kazusa)

Member: Bifunctional protein FolD, gene folD (sll0753), UniProt Q55626, EC 1.5.1.5, 3.5.4.9
  (6R)-5,10-methylene-5,6,7,8-tetrahydrofolate + NADP(+) = (6R)-5,10-methenyltetrahydrofolate + NADPH [RHEA:22812]
  (6R)-5,10-methenyltetrahydrofolate + H2O = (6R)-10-formyltetrahydrofolate + H(+) [RHEA:23700]
  Function: Catalyzes the oxidation of 5,10-methylenetetrahydrofolate to 5,10-methenyltetrahydrofolate and then the hydrolysis of 5,10-methenyltetrahydrofolate to 10-formyltetrahydrofolate.
  Evidence for the pathway: by sequence model
Member: Serine hydroxymethyltransferase, gene glyA (sll1931), UniProt P77962, EC 2.1.2.1
  (6R)-5,10-methylene-5,6,7,8-tetrahydrofolate + glycine + H2O = (6S)-5,6,7,8-tetrahydrofolate + L-serine [RHEA:15481]
  Cofactors: pyridoxal 5'-phosphate
  Location: Cytoplasm
  Function: Catalyzes the reversible interconversion of serine and glycine with tetrahydrofolate (THF) serving as the one-carbon carrier. This reaction serves as the major source of one-carbon groups required for the biosynthesis of purines, thymidylate, methionine, and other important biomolecules. Also exhibits THF-independent aldolase activity toward beta-hydroxyamino acids, producing glycine and aldehydes, via a retro-aldol mechanism.
  Evidence for the pathway: by sequence model

Pathway: tetrahydrofolate interconversion (one-carbon metabolism) in Synechocystis sp. (strain ATCC 27184 / PCC 6803 / Kazusa).
